Different pathomechanisms linking DM and AD
Diabetes as a risk factor for Alzheimer’s disease in the Middle East and its shared pathological mediators. Richard L. Jayaraj, et al. Saudi J Biol Sci. 2020 Feb;27(2):736-750. PMC6997863, Fig. 1

Overview of different pathomechanisms linking DM and AD. Amyloid beta oligomers and ApoE mutation causes dysregulation of downstream insulin signaling pathway resulting in oxidative stress, mitochondrial dysfunction, AGE expression and inflammation. Cross-seeding of Aβ oligomers between the pancreas and the brain promotes cellular dysfunction in both T2DM and AD. Aβ oligomers and ApoE protein blocks insulin receptors resulting in impairment of PI3K and Akt pathways and activates microglia mediated JNK downstream pathway. Further, dysregulation of insulin signaling pathway enhances Aβ production due to translation of BACE and APP, increases GSK-3β phosphorylation resulting in NFT formation and neuronal death. In addition, Aβ oligomers are degraded by lysosomal pathway. However, ApoE mutation impairs lysosomal degradation resulting in intracellular accumulation of Aβ and cell death.

Candidate Homo sapiens genes, from OCR of the figure and alias matching: APP, APOE, LRP1
